Amiloride
Cricetinae, Comparative Toxicogenomics Database, MeSH D000584

Amiloride results in increased expression of mRNA:
- DDIT3 (PMID 12730611)
